Organism: Psychromonas ingrahamii (strain DSM 17664 / CCUG 51855 / 37)

Sub-pathway: nicotinate D-ribonucleotide from nicotinate
Step 1 of 1: Nicotinate phosphoribosyltransferase, gene pncB (Ping_1730), UniProt A1SVJ9, EC 6.3.4.21
  5-phospho-alpha-D-ribose 1-diphosphate + nicotinate + ATP + H2O = nicotinate beta-D-ribonucleotide + ADP + phosphate + diphosphate [RHEA:36163]
  Function: Catalyzes the synthesis of beta-nicotinate D-ribonucleotide from nicotinate and 5-phospho-D-ribose 1-phosphate at the expense of ATP.
  Evidence for the pathway: by sequence model

Sub-pathway: deamido-NAD(+) from nicotinate D-ribonucleotide
Step 1 of 1: Probable nicotinate-nucleotide adenylyltransferase, gene nadD (Ping_1188), UniProt A1SU57, EC 2.7.7.18
  nicotinate beta-D-ribonucleotide + ATP + H(+) = deamido-NAD(+) + diphosphate [RHEA:22860]
  Evidence for the pathway: by sequence model

Sub-pathway: NAD(+) from deamido-NAD(+) (ammonia route)
Step 1 of 1: NH(3)-dependent NAD(+) synthetase, gene nadE (Ping_3205), UniProt A1SZH7, EC 6.3.1.5
  deamido-NAD(+) + NH4(+) + ATP = AMP + diphosphate + NAD(+) + H(+) [RHEA:21188]
  Evidence for the pathway: by sequence model

Pathway: NAD(+) biosynthesis (cofactor biosynthesis) in Psychromonas ingrahamii (strain DSM 17664 / CCUG 51855 / 37).
